RPSAP19 (Homo sapiens): relations recorded in Comparative Toxicogenomics Database

RPSAP19 is affected by Zinc deficiency [PMID 22171008]; bisphenol A [PMID 29275510]; chloropicrin [PMID 26352163, 28476498].